SynGO synapse annotation of Scn10a
GO-CAM causal activity model. Organism: Rattus norvegicus.
Rationale: Fig. 1a,c Nav1.8 co-localize with the presynaptic proteins synaptophysin and bassoon Literal "Nav1.8 co-localize with the presynaptic proteins synaptophysin and bassoon in axonal boutons of DRG neurons." 15/5/2017 Pim - Authors state: "We also found that the majority of Nav1.8- and Nav1.9-positive boutons were associated with the postsynaptic density protein PSD95 (Fig. 1E, F ..." "Overall, these data indicate that Nav1.8 and Nav1.9 are presynaptically expressed in a large proportion of DRG neurons. " - 'Integral ...' term derived from TM domains of Nav1.8.. Experimental description: Experiment of neuronal colture staining are made in rat. Literal from M&M "DRG/SC co-cultures were prepared as previously described (Medvedeva et al., 2008). "
Gene products: Scn10a

Annotated activities:
1. activity of Scn10a [cell-based assay, confocal microscopy, immunodetection assay: PMID 19162133]
   occurs in: presynaptic membrane (part of glutamatergic synapse (part of dorsal root ganglion)) [PMID 19162133]